Adora3: innate immunity interactions
Curated in InnateDB. Organism: Mus musculus.

- Tal1 interacts with Adora3 (physical association; Adora3 dna). chromatin immunoprecipitation assay, hematopoietic progenitor cell, hematopoietic cell line, PMID 19346495